Ferroptosis pathway and cancer subtype‐related targets in PCa
Programmed Cell Death in Cancer. Yuang Wei, et al. MedComm (2020). 2025 Sep;6(9). PMC12399603, F2

Ferroptosis pathway and cancer subtype‐related targets in PCa. (A) Canonical ferroptosis pathway and representative targets or drugs reported in PCa. The transporter system xc− facilitates the entry of cystine into cells while simultaneously exporting glutamate. Inside the cells, cystine is converted to cysteine, which is utilized to produce GSH. GPX4 can convert lipid hydroperoxides into lipid alcohols, which makes the GSH–GPX4 system a crucial part in protecting cells against ferroptosis. A variety of proteins, including TFRC, SLC40A1, and components of ferritin (FTH1 and FTL), regulate ferroptosis by managing iron homeostasis. The synthesis of fatty acids, mediated by ACAC or the release of fatty acids through lipophagy, leads to an increase in intracellular free fatty acids, which in turn drives ferroptosis. ACSL4 and LPCAT3 enhance the integration of PUFAs into phospholipids, creating PUFAs‐PL that are susceptible to oxidation triggered by free radicals and mediated by ALOXs. Red and blue blocks represent anti‐ and proferroptosis factors, respectively. (B) Hallmarks of PCa subtypes and related regulators in ferroptosis‐targeted therapy. The hallmarks of PCa and targets in ferroptosis are shown in parallel with their corresponding clinical subtypes, including HSPC, CRPC, and NEPC. The regulatory targets are then assigned to the core processes of ferroptosis, including lipid peroxidation and ROS generation. Red and blue blocks represent anti‐ and proferroptosis factors, respectively. Targets specifically reported in PCa include AR, MBOAT2, TRIM36, SGK2/FOXO1, miR‐29a‐5p, and so on. Abbreviations: TFRC: transferrin receptor; SLC40A1: solute carrier family 40 member 1; ACAC: acetyl‐CoA carboxylase; FTL: ferritin light chain; PUFAs‐PL: PUFA‐enriched phospholipids; ALOXs: 5‐lipoxygenases. HSPC: hormone‐sensitive prostate cancer; CRPC: castration‐resistant prostate cancer; NEPC: neuroendocrine prostate cancer. The plot was created by BioRender

Text mining of the figure suggests these Homo sapiens genes: SLC7A11, AR, FTH1, SGK2, TRIM36, GPX4, ACSL1, SLC40A1, PHGDH, POR, ACSL4, DECR1, RB1, AFF3, CYLD, LPCAT3, MBOAT2, TFRC, SPOP, PTEN, BRCA1, BRCA2, ATM, MYC, APC, CTNNB1, HK2, SOX2, CREB1, ZEB1
